In absence of glycine, the metabotropic glycine receptor GPR158 activates the GTPase activator activity of RGS7 (Human).
Organism: Homo sapiens
Type: Gene Ontology causal activity model

Activities:
1. enzyme activator activity, enabled by GPR158 [direct assay: PMID 36996198]
   input: RGS7 [PMID 36996198]
   occurs in: plasma membrane [PMID 31189666]
   part of: regulation of G protein-coupled receptor signaling pathway [PMID 36996198]
   directly positively regulates (+) step 2 (RGS7 GTPase activator activity)
2. GTPase activator activity, enabled by RGS7 [direct assay: PMID 36996198]
   input: GNAO1 [PMID 36996198]
   occurs in: plasma membrane [PMID 10521509]
   part of: negative regulation of G protein-coupled receptor signaling pathway [PMID 36996198]
   directly positively regulates (+) step 3 (GNAO1 G protein activity)
3. G protein activity, enabled by GNAO1 [sequence similarity: GO_REF:0000024]
   occurs in: cytoplasmic side of plasma membrane [PMID 33408414]
   part of: adenylate cyclase-inhibiting G protein-coupled receptor signaling pathway [PMID 33408414]

Gene products: GNAO1, GPR158, RGS7